Signed pathway graph from BioCarta. Organism: Homo sapiens.

GTP activates or gives rise to (+) RHOA; GDP
RHOA activates or gives rise to (+) ROCK1; RHOA; GDP
ROCK1 activates or gives rise to (+) PPP1R12B
PIP2 activates or gives rise to (+) IP3; DAG
IP3 activates or gives rise to (+) Ca2+
Ca2+ activates or gives rise to (+) PKC
F2 0-0 activates or gives rise to (+) PAR1/PAR4
PAR1/PAR4 activates or gives rise to (+) G-alpha-q/G-gamma/G-beta; PAR1/PAR4; G-alpha-I/G-gamma/G-beta; G12/G13-alpha/G-beta/G-gamma
PAR1/PAR4 promotes (+) degradation (process)
G12/G13-alpha/G-beta/G-gamma activates or gives rise to (+) GEF
GEF activates or gives rise to (+) GDP
G-alpha-I/G-gamma/G-beta activates or gives rise to (+) PI3K; ADCY1; PTK2B; PLCB1; MAP3K7
G-alpha-q/G-gamma/G-beta activates or gives rise to (+) PLCB1
PLCB1 activates or gives rise to (+) DAG
DAG activates or gives rise to (+) PKC

Genes (9): ADCY1, F2, MAP3K7, PLCB1, PPP1R12B, PRRT2, PTK2B, RHOA, ROCK1

Pathway: thrombin signaling and protease-activated receptors